MNXR143406: Glycerol teichoic acid synthesis (n=25, glucose sub)

Reaction: UDP-N-acetyl-alpha-D-mannosamine + N-acetyl-D-glucosamine + 25 UDP-alpha-D-glucose + 25 CDP-glycerol = 26 UDP + 25 CMP + Glycerol teichoic acid (n=25), unlinked, glucose substituted
Not balanced or not checked.
Compounds:
- UDP-N-acetyl-alpha-D-mannosamine (MNXM1101258; chebi:68623), C17H25N3O17P2, charge -2, SMILES CC(=O)N[C@@H]1[C@@H](OP(=O)([O-])OP(=O)([O-])OC[C@H]2O[C@@H](N3C=CC(=O)NC3=O)[C@H](O)[C@@H]2O)O[C@H](CO)[C@@H](O)[C@@H]1O
- N-acetyl-D-glucosamine (MNXM1105935; chebi:506227), C8H15NO6, charge 0, SMILES CC(=O)N[C@H]1C(O)O[C@H](CO)[C@@H](O)[C@@H]1O
- UDP-alpha-D-glucose (MNXM1364019; chebi:58885), C15H22N2O17P2, charge -2, SMILES O=C1C=CN([C@@H]2O[C@H](COP(=O)([O-])OP(=O)([O-])O[C@H]3O[C@H](CO)[C@@H](O)[C@H](O)[C@H]3O)[C@@H](O)[C@H]2O)C(=O)N1
- CDP-glycerol (MNXM740148; chebi:58311), C12H19N3O13P2, charge -2, SMILES NC1=NC(=O)N([C@@H]2O[C@H](COP(=O)([O-])OP(=O)([O-])OC[C@H](O)CO)[C@@H](O)[C@H]2O)C=C1
- UDP (MNXM1102128; chebi:58223), C9H11N2O12P2, charge -3, SMILES O=C1C=CN([C@@H]2O[C@H](COP(=O)([O-])OP(=O)([O-])[O-])[C@@H](O)[C@H]2O)C(=O)N1
- CMP (MNXM1103302; chebi:60377), C9H12N3O8P, charge -2, SMILES NC1=NC(=O)N([C@@H]2O[C@H](COP(=O)([O-])[O-])[C@@H](O)[C@H]2O)C=C1
- Glycerol teichoic acid (n=25), unlinked, glucose substituted (MNXM11708; biggM:gtca3)

The same reaction in each source database:
- BiGG TECA3S (Glycerol teichoic acid synthesis (n=25, glucose sub)): 25 CMP C9H12N3O8P + 51 H+ + 26 UDP C9H11N2O12P2 + Glycerol teichoic acid (n=25), unlinked, glucose substituted = N-Acetyl-D-glucosamine + UDP-N-acetyl-D-mannosamine + 25 UDPglucose + 25 CDPglycerol C12H19N3O13P2
